ModelSEED biochemistry: transport reactions without an EC number (part 24 of 32)

5116 reactions.

ADP [inside] + L-Tyrosine [outside] => ATP [inside] + L-Tyrosine [inside]
  JM_Cre_651, rxn34130; dG'0 -209.1 +/- 1.5 kcal/mol (dGPredictor); not balanced as written (MI:O:-3/P:-1|CI:1)
ADP [inside] + L-Tyrosine [inside] => ATP [inside] + L-Tyrosine [outside]
  JM_Cre_652, rxn34131; dG'0 -209.1 +/- 1.5 kcal/mol (dGPredictor); not balanced as written (MI:O:-3/P:-1|CI:1)
ADP [inside] + Lysine [outside] => ATP [inside] + Lysine [inside]
  JM_Cre_653, rxn34132; dG'0 -209.1 +/- 1.5 kcal/mol (dGPredictor); not balanced as written (MI:O:-3/P:-1|CI:1)
ADP [inside] + Lysine [inside] => ATP [inside] + Lysine [outside]
  JM_Cre_654, rxn34133; dG'0 -209.1 +/- 1.5 kcal/mol (dGPredictor); not balanced as written (MI:O:-3/P:-1|CI:1)
ADP [inside] + Histidine [outside] => ATP [inside] + Histidine [inside]
  JM_Cre_655, rxn34134; dG'0 -209.1 +/- 1.5 kcal/mol (dGPredictor); not balanced as written (MI:O:-3/P:-1|CI:1)
ADP [inside] + Histidine [inside] => ATP [inside] + Histidine [outside]
  JM_Cre_656, rxn34135; dG'0 -209.1 +/- 1.5 kcal/mol (dGPredictor); not balanced as written (MI:O:-3/P:-1|CI:1)
ADP [inside] + Amino acid(Arg-) [outside] => ATP [inside] + Amino acid(Arg-) [inside]
  JM_Cre_657, rxn34136; dG'0 -209.1 +/- 1.5 kcal/mol (dGPredictor); not balanced as written (MI:O:-3/P:-1|CI:1)
ADP [inside] + Amino acid(Arg-) [inside] => ATP [inside] + Amino acid(Arg-) [outside]
  JM_Cre_658, rxn34137; dG'0 -209.1 +/- 1.5 kcal/mol (dGPredictor); not balanced as written (MI:O:-3/P:-1|CI:1)
3-Methyl-2-oxobutanoate [inside] <=> 3-Methyl-2-oxobutanoate [outside]
  JM_Cre_659, rxn34138; dG'0 0.0 +/- 1.1 kcal/mol (Group contribution); BiGG 3MOBtm, U136, U137; also called 3-methyl-2-oxobutanoate transport, diffusion; Transport of (R)-2-oxoisovalerate; obsolete duplicate of rxn09799, rxn11316
Glyoxalate [inside] <=> Glyoxalate [outside]
  JM_Cre_661, rxn34139; dG'0 0.0 +/- 0.8 kcal/mol (Group contribution); MetaCyc RXN0-1982; BiGG GLXt, GLXtp; Rhea 29723, 29724, 29725, 29726; also called RXN0-1982.cp; glyoxylate transport; obsolete duplicate of rxn09839, rxn13305, rxn28610, rxn34224
1-Pyrroline-5-carboxylate [inside] <=> 1-Pyrroline-5-carboxylate [outside]
  JM_Cre_663, rxn34140
3-Phosphonooxypyruvate [inside] <=> 3-Phosphonooxypyruvate [outside]
  JM_Cre_665, rxn34141; dG'0 0.0 +/- 0.9 kcal/mol (Group contribution); obsolete duplicate of rxn33366, rxn33375
N-Acetylornithine [inside] <=> N-Acetylornithine [outside]
  JM_Cre_667, rxn34142
Indoleglycerol phosphate [inside] <=> Indoleglycerol phosphate [outside]
  JM_Cre_669, rxn34143
Indoleglycerol phosphate [inside] <=> Indoleglycerol phosphate [outside]
  JM_Cre_671, rxn34144; obsolete duplicate of rxn34143
L-Glutamate1-semialdehyde [inside] <=> L-Glutamate1-semialdehyde [outside]
  JM_Cre_679, rxn34145; dG'0 0.0 +/- 1.0 kcal/mol (Group contribution)
S-Adenosyl-L-methionine [inside] <=> S-Adenosyl-L-methionine [outside]
  TRANS-RXNBWI-115551.cd, rxn34146; BiGG AMETtm, U149; also called S-Adenosyl-L-methionine transport; S-adenosyl-L-methionine transport; TRANS-RXNBWI-115551.ce; TRANS-RXNBWI-115551.cm; obsolete duplicate of rxn09784, rxn09826, rxn29883, rxn32578, rxn32583, rxn34470
Chorismate [inside] <=> Chorismate [outside]
  JM_Cre_685, rxn34147; obsolete duplicate of rxn32592
Carbamoylphosphate [inside] <=> Carbamoylphosphate [outside]
  JM_Cre_689, rxn34148; BiGG CBPtn; also called R_Intracellular_Carbamoyl_phosphate_transport; carbamoyl phosphate transport via diffusion; obsolete duplicate of rxn09823, rxn31557
Orotate [inside] <=> Orotate [outside]
  JM_Cre_691, rxn34149; BiGG OROTtex; also called EX_orot_e; Orotate transport via diffusion; obsolete duplicate of rxn09050, rxn10908, rxn34150
Orotate [inside] <=> Orotate [outside]
  JM_Cre_693, rxn34150; BiGG OROTtex; also called EX_orot_e; Orotate transport via diffusion; obsolete duplicate of rxn09050, rxn10908, rxn34149
Ribose [inside] <=> Ribose [outside]
  JM_Cre_695, rxn34151; obsolete duplicate of rxn29250, rxn34152
Ribose [inside] <=> Ribose [outside]
  JM_Cre_697, rxn34152; obsolete duplicate of rxn29250, rxn34151
L-ribulose-5-phosphate [inside] <=> L-ribulose-5-phosphate [outside]
  JM_Cre_703, rxn34153
1,3 Bisphosphoglycerate [inside] <=> 1,3 Bisphosphoglycerate [outside]
  JM_Cre_701, rxn34154
L-Homoserine [inside] <=> L-Homoserine [outside]
  JM_Cre_709, rxn34155; dG'0 0.0 +/- 1.0 kcal/mol (Group contribution); BiGG HOMtex; also called L-homoserine transport via diffusion; obsolete duplicate of rxn08723
Homocysteine [inside] <=> Homocysteine [outside]
  JM_Cre_711, rxn34156
Ornithine [inside] <=> Ornithine [outside]
  JM_Cre_717, rxn34157
Ornithine [inside] <=> Ornithine [outside]
  JM_Cre_719, rxn34158; obsolete duplicate of rxn34157
IMP [inside] <=> IMP [outside]
  JM_Cre_721, rxn34159; MetaCyc TRANS-RXN0-566; BiGG IMPtex; also called IMP transport via diffusion; export of IMP; obsolete duplicate of rxn08749, rxn29337
ATP [outside] + ADP [inside] <=> ATP [inside] + ADP [outside]
  JM_Cre_737, rxn34160; Rhea 34999, 35000, 35001, 35002; also called TRANS-RXN4LZ-6924.cd; obsolete duplicate of rxn29240
ADP [inside] + GTP [outside] <=> ADP [outside] + GTP [inside]
  JM_Cre_739, rxn34161
ADP [inside] + GTP [outside] <=> ADP [outside] + GTP [inside]
  JM_Cre_741, rxn34162; obsolete duplicate of rxn34161
ADP [inside] + Uracil Triphosphate [outside] <=> ADP [outside] + Uracil Triphosphate [inside]
  JM_Cre_743, rxn34163
ADP [inside] + Uracil Triphosphate [outside] <=> ADP [outside] + Uracil Triphosphate [inside]
  JM_Cre_745, rxn34164; obsolete duplicate of rxn34163
ADP [inside] + CTP [outside] <=> ADP [outside] + CTP [inside]
  JM_Cre_747, rxn34165
ADP [inside] + CTP [outside] <=> ADP [outside] + CTP [inside]
  JM_Cre_749, rxn34166; obsolete duplicate of rxn34165
ADP [inside] + dATP [outside] <=> ADP [outside] + dATP [inside]
  JM_Cre_751, rxn34167
ADP [inside] + dATP [outside] <=> ADP [outside] + dATP [inside]
  JM_Cre_753, rxn34168; obsolete duplicate of rxn34167
ADP [inside] + dGTP [outside] <=> ADP [outside] + dGTP [inside]
  JM_Cre_755, rxn34169
ADP [inside] + dGTP [outside] <=> ADP [outside] + dGTP [inside]
  JM_Cre_757, rxn34170; obsolete duplicate of rxn34169
ADP [inside] + dUTP [outside] <=> ADP [outside] + dUTP [inside]
  JM_Cre_759, rxn34171
ADP [inside] + dUTP [outside] <=> ADP [outside] + dUTP [inside]
  JM_Cre_761, rxn34172; obsolete duplicate of rxn34171
ADP [inside] + dCTP [outside] <=> ADP [outside] + dCTP [inside]
  JM_Cre_763, rxn34173
ADP [inside] + dCTP [outside] <=> ADP [outside] + dCTP [inside]
  JM_Cre_765, rxn34174; obsolete duplicate of rxn34173
ADP [inside] + Deoxy-TTP [outside] <=> ADP [outside] + Deoxy-TTP [inside]
  JM_Cre_767, rxn34175
ADP [inside] + Deoxy-TTP [outside] <=> ADP [outside] + Deoxy-TTP [inside]
  JM_Cre_769, rxn34176; obsolete duplicate of rxn34175
Oxidizedferredoxin [inside] <=> Oxidizedferredoxin [outside]
  JM_Cre_771, rxn34177; obsolete duplicate of rxn33219, rxn33221, rxn34178
Oxidizedferredoxin [inside] <=> Oxidizedferredoxin [outside]
  JM_Cre_773, rxn34178; obsolete duplicate of rxn33219, rxn33221, rxn34177
Reducedferredoxin [inside] <=> Reducedferredoxin [outside]
  JM_Cre_775, rxn34179; obsolete duplicate of rxn32106, rxn32109, rxn34180
Reducedferredoxin [inside] <=> Reducedferredoxin [outside]
  JM_Cre_777, rxn34180; obsolete duplicate of rxn32106, rxn32109, rxn34179
H2O [inside] <=> H2O [outside]
  R_H2Ou_d, rxn34181; dG'0 0.0 +/- 0.0 kcal/mol (Group contribution); MetaCyc RXN-22387, TRANS-RXN-145, TRANS-RXN0-547, TRANS-RXN0-603; BiGG H2Ot, H2Ot5, H2Oter, H2Otex, H2Otm, H2Otn; Rhea 29667, 29668, 29669, 29670; also called EX_h2o_e; H2O transport; H2O transport via diffusion; H2Otransportviadiffusion; obsolete duplicate of rxn05319, rxn08686, rxn08687, rxn09643, rxn09745, rxn09812, rxn09838, rxn09874, rxn31175, rxn33306
O2 [inside] <=> O2 [outside]
  R_O2u_d, rxn34182; dG'0 0.0 +/- 0.0 kcal/mol (Group contribution); MetaCyc TRANS-RXN0-474; BiGG O2t, O2t5i, O2ter, O2tex, O2tm, O2tpp; also called EX_o2_e; O2 transport; O2 transport (diffusion); O2 transport in via diffusion; obsolete duplicate of rxn05468, rxn09031, rxn09032, rxn09641, rxn09734, rxn31180, rxn31196, rxn32715, rxn32722, rxn34543
2-Phosphoglycolate [outside] <=> 2-Phosphoglycolate [inside]
  2-Phosphoglycolate transport via passive diffusion, peroxisome, rxn34183; dG'0 0.0 +/- 0.6 kcal/mol (Group contribution); also called 2-Phosphoglycolate transport via passive diffusion; R_Intracellular_2_Phosphoglycolate_transport; obsolete duplicate of rxn31560, rxn34453
3-Phosphoglycerate [outside] <=> 3-Phosphoglycerate [inside]
  3-Phospho-D-glycerate transport, glycosome to cytosol, rxn34184; dG'0 0.0 +/- 0.8 kcal/mol (Group contribution); also called 3-Phospho-D-glycerate transport; TPT; APE2 (ACCLIMATION OF PHOTOSYNTHESIS TO ENVIRONMENT); obsolete duplicate of rxn31169, rxn32356, rxn32363
Acetyl-CoA [inside] <=> Acetyl-CoA [outside]
  accoa transport, peroxisome, rxn34186; BiGG ACCOAtn; also called R_Intracellular_Acetyl_CoA_transport; accoa transport; acetyl-CoA transport; obsolete duplicate of rxn13213, rxn31564, rxn34187, rxn34188
Acetyl-CoA [inside] <=> Acetyl-CoA [outside]
  accoa transport, chloroplast, rxn34187; BiGG ACCOAtn; also called R_Intracellular_Acetyl_CoA_transport; accoa transport; acetyl-CoA transport; obsolete duplicate of rxn13213, rxn31564, rxn34186, rxn34188
Acetyl-CoA [inside] <=> Acetyl-CoA [outside]
  accoa transport, mitochondrial, rxn34188; BiGG ACCOAtn; also called R_Intracellular_Acetyl_CoA_transport; accoa transport; acetyl-CoA transport; obsolete duplicate of rxn13213, rxn31564, rxn34186, rxn34187
2-Oxoglutarate [inside] + Na+ [inside] <=> 2-Oxoglutarate [outside] + Na+ [outside]
  2-oxoglutarate transport to chloroplast by sodium-ion symport, rxn34192; also called 2-oxoglutarate transport by sodium-ion symport; 2-oxoglutarate transportby sodium-ion symport
2-Oxoglutarate [inside] + Na+ [inside] <=> 2-Oxoglutarate [outside] + Na+ [outside]
  2-oxoglutarate transport to mitochondriat by sodium-ion symport, rxn34193; also called 2-oxoglutarate transport by sodium-ion symport; 2-oxoglutarate transportby sodium-ion symport; obsolete duplicate of rxn34192
ATP [outside] + ADP [inside] + 3 H+ [inside] <=> ATP [inside] + ADP [outside] + 3 H+ [outside]
  ADP/ATP transporter, glyxoxysome, rxn34197; also called ADP/ATP transporter
ATP [outside] + ADP [inside] + 3 H+ [inside] <=> ATP [inside] + ADP [outside] + 3 H+ [outside]
  ADP/ATP transporter, chloroplast, rxn34198; also called ADP/ATP transporter; obsolete duplicate of rxn34197, rxn34199
ATP [outside] + ADP [inside] + 3 H+ [inside] <=> ATP [inside] + ADP [outside] + 3 H+ [outside]
  ADP/ATP transporter, mitochondrial, rxn34199; also called ADP/ATP transporter; obsolete duplicate of rxn34197, rxn34198
Citrate [inside] <=> Citrate [outside]
  citrate transport, glyoxysome, rxn34202; BiGG CITtex; Rhea 33183, 33184, 33185, 33186; also called CitEquiv; EX_cit_e; R_TCV5; TRANS-RXNBWI-115394.ce; obsolete duplicate of rxn08217, rxn10946, rxn30640, rxn31187, rxn31198
CoA [inside] + H+ [inside] <=> CoA [outside] + H+ [outside]
  CoA transport, glyxosyome, rxn34203; also called CoA transport
1.5 H+ [outside] + 2 Cytochrome c3+ [outside] + Ubiquinol-8 [outside] <=> 1.5 H+ [inside] + 2 Cytochrome c2+ [outside] + Ubiquinone-8 [outside]
  ubiquinol-cytochrome c oxidoreductase Complex III, rxn34206
Ethanol [inside] <=> Ethanol [outside]
  ethanol transport to chloroplast (diffusion), rxn34210; MetaCyc TRANS-RXN0-546; BiGG ETOHt, ETOHt1, ETOHtex, ETOHtm, U111, U204; Rhea 35267, 35268, 35269, 35270; also called EX_etoh_e; Passive diffusion of ethanol; Transport of ethanol; ethanol diffusion; obsolete duplicate of rxn08428, rxn09683, rxn09764, rxn33481
Phosphate [inside] + D-fructose-6-phosphate [outside] <=> Phosphate [outside] + D-fructose-6-phosphate [inside]
  Fructose-6-phosphate transport via hexose-phosphate translocator, chloroplast, rxn34211; MetaCyc TRANS-RXN0-501; also called Fructose-6-phosphate transport via hexose-phosphate translocator; fructose-6-phosphate:phosphate antiport
Formate [outside] + H+ [outside] <=> Formate [inside] + H+ [inside]
  formate transport out via proton symport, rxn34214; BiGG FORt2, FORt2pp; also called formate transport in via proton symport; formate transport via proton symport (uptake only); obsolete duplicate of rxn05559, rxn08524, rxn34215, rxn34216, rxn34459
Formate [outside] + H+ [outside] <=> Formate [inside] + H+ [inside]
  formate transport out via proton symport, rxn34215; BiGG FORt2, FORt2pp; also called formate transport in via proton symport; formate transport via proton symport (uptake only); obsolete duplicate of rxn05559, rxn08524, rxn34214, rxn34216, rxn34459
Formate [outside] + H+ [outside] <=> Formate [inside] + H+ [inside]
  formate transport out via proton symport, rxn34216; BiGG FORt2, FORt2pp; also called formate transport in via proton symport; formate transport via proton symport (uptake only); obsolete duplicate of rxn05559, rxn08524, rxn34214, rxn34215, rxn34459
Phosphate [inside] + Glucose-1-phosphate [outside] <=> Phosphate [outside] + Glucose-1-phosphate [inside]
  D-glucose 1-phosphate transport via hexose-phosphate translocator (into chloroplast), rxn34217; also called D-glucose 1-phosphate transport via hexose-phosphate translocator
Glyoxalate [inside] <=> Glyoxalate [outside]
  glyoxylate transport, peroxisomal, rxn34224; dG'0 0.0 +/- 0.8 kcal/mol (Group contribution); MetaCyc RXN0-1982; BiGG GLXt, GLXtp; Rhea 29723, 29724, 29725, 29726; also called JM_Cre_661; RXN0-1982.cp; glyoxylate transport; obsolete duplicate of rxn09839, rxn13305, rxn28610, rxn34139
H2 [inside] <=> H2 [outside]
  hydrogen transport, chloroplast, rxn34227; dG'0 0.0 +/- 0.0 kcal/mol (Group contribution); BiGG H2td, H2tex, H2tpp; also called EX_h2_e; hydrogen transport; hydrogen transport diffusion; hydrogen transport via diffusion; obsolete duplicate of rxn08691, rxn08692, rxn10542, rxn34505
H+ [inside] + H2CO3 [inside] <=> H+ [outside] + H2CO3 [outside]
  hco3 transport, chloroplast, rxn34228; dG'0 0.0 +/- 0.0 kcal/mol (Group contribution); also called hco3 transport
H+ [outside] + H2CO3 [outside] <=> H+ [inside] + H2CO3 [inside]
  hco3 transport, rxn34229; dG'0 0.0 +/- 0.0 kcal/mol (Group contribution); obsolete duplicate of rxn34228, rxn34230
H+ [inside] + H2CO3 [inside] <=> H+ [outside] + H2CO3 [outside]
  hco3 transport, mitochondria, rxn34230; dG'0 0.0 +/- 0.0 kcal/mol (Group contribution); also called hco3 transport; obsolete duplicate of rxn34228, rxn34229
L-Malate [inside] + Na+ [inside] <=> L-Malate [outside] + Na+ [outside]
  L-malate transport to chloroplast by sodium-ion symport, rxn34241; also called L-malate transport by sodium-ion symport; L-malate transportby sodium-ion symport; Na+/malate symporter; obsolete duplicate of rxn05207, rxn34242
L-Malate [inside] + Na+ [inside] <=> L-Malate [outside] + Na+ [outside]
  L-malate transport to mitochondria by sodium-ion symport, rxn34242; also called L-malate transport by sodium-ion symport; L-malate transportby sodium-ion symport; Na+/malate symporter; obsolete duplicate of rxn05207, rxn34241
NADH [inside] + H+ [inside] <=> NADH [outside] + H+ [outside]
  NADH transport, glyoxysome, rxn34247; also called NADH transport
Phosphoenolpyruvate [inside] + H+ [inside] <=> Phosphoenolpyruvate [outside] + H+ [outside]
  phosphoenolpyruvate transport, chloroplast, rxn34256; BiGG PEPt6ex, PEPt6pp; also called Phosphoenolpyruvate transport in via proton symport; TRANS-RXNAVI-27529.ce; phosphoenolpyruvate transport; obsolete duplicate of rxn05630, rxn30295, rxn30296
alpha-D-Ribose 5-phosphate [inside] <=> alpha-D-Ribose 5-phosphate [outside]
  Ribose 5-phosphate exchange, chloroplast, rxn34266; also called Ribose 5-phosphate exchange
Succinate [inside] + Fumarate [outside] <=> Succinate [outside] + Fumarate [inside]
  succinate-fumarate antiport, chloroplast, rxn34272; MetaCyc TRANS-RXN-106; BiGG SFC1, SUCFUMt, SUCFUMtdc, SUCFUMtm, SUCFUMtpp; Rhea 29323, 29324, 29325, 29326; also called Succinate/fumarate transporter; TRANS-RXN-106.cp; fumarate:succinate antiport; succinate-fumarate antiport; obsolete duplicate of rxn09273, rxn09712, rxn10159
hv [outside] <=> hv [inside]
  R_Ex11, rxn34294
Glycolate [inside] <=> Glycolate [outside]
  nk, rxn34295; dG'0 0.0 +/- 0.5 kcal/mol (Group contribution); BiGG GLYCLTtex; Rhea 29447, 29448, 29449, 29450; also called RXN0-5111.cp; glycolate transport via diffusion; transport of glycolate (passive); obsolete duplicate of rxn08653, rxn12426, rxn28666, rxn31173, rxn31190
Isocitrate [inside] <=> Isocitrate [outside]
  R_TCX16, rxn34296; also called isocitrate transport, external; obsolete duplicate of rxn12803, rxn32020
photon (380 to 750 nm, visible spectrum) [third compartment] <=> 4.26984e-05 photon (281 to 306 nm, UVB) [inside] + 0.0882531 photon (406 to 454 nm, indigo/blue) [outside] + 0.187391 photon (378 to 482 nm, violet/blue) [outside] + 0.114958 photon (417 to 472 nm, indigo/blue) [outside] + 0.195815 photon (451 to 526 nm, blue/green) [inside] + 0.185664 photon (608 to 666 nm, orange/red) [outside] + 0.0836165 photon (659 to 684 nm, red) [outside] + 0.0944049 photon (662 to 691 nm, red) [outside]
  spectral decomposition of solar light measured from Earth's surface, rxn34330; not balanced as written (CPDFORMERROR)
photon (380 to 750 nm, visible spectrum) [third compartment] <=> 0.00912663 photon (281 to 306 nm, UVB) [inside] + 0.107054 photon (406 to 454 nm, indigo/blue) [outside] + 0.224062 photon (378 to 482 nm, violet/blue) [outside] + 0.133592 photon (417 to 472 nm, indigo/blue) [outside] + 0.209677 photon (451 to 526 nm, blue/green) [inside] + 0.171752 photon (608 to 666 nm, orange/red) [outside] + 0.0728979 photon (659 to 684 nm, red) [outside] + 0.0843155 photon (662 to 691 nm, red) [outside]
  spectral decomposition of solar light measured from outer space, rxn34331; not balanced as written (CPDFORMERROR)
photon (380 to 750 nm, visible spectrum) [third compartment] <=> 1.65225e-05 photon (281 to 306 nm, UVB) [inside] + 0.00999388 photon (406 to 454 nm, indigo/blue) [outside] + 0.0246023 photon (378 to 482 nm, violet/blue) [outside] + 0.0162762 photon (417 to 472 nm, indigo/blue) [outside] + 0.053691 photon (451 to 526 nm, blue/green) [inside] + 0.229913 photon (608 to 666 nm, orange/red) [outside] + 0.127541 photon (659 to 684 nm, red) [outside] + 0.152917 photon (662 to 691 nm, red) [outside]
  spectral decomposition of 60W incandescent light bulb, rxn34332; not balanced as written (CPDFORMERROR)
photon (380 to 750 nm, visible spectrum) [third compartment] <=> 0.0226083 photon (281 to 306 nm, UVB) [inside] + 0.152956 photon (406 to 454 nm, indigo/blue) [outside] + 0.231224 photon (378 to 482 nm, violet/blue) [outside] + 0.152106 photon (417 to 472 nm, indigo/blue) [outside] + 0.110378 photon (451 to 526 nm, blue/green) [inside] + 0.159332 photon (608 to 666 nm, orange/red) [outside] + 0.0351273 photon (659 to 684 nm, red) [outside] + 0.037872 photon (662 to 691 nm, red) [outside]
  spectral decomposition of 18W warm white fluorescent light bulb, rxn34333; not balanced as written (CPDFORMERROR)
photon (380 to 750 nm, visible spectrum) [third compartment] <=> 9.86916e-05 photon (281 to 306 nm, UVB) [inside] + 0.0979155 photon (406 to 454 nm, indigo/blue) [outside] + 0.15074 photon (378 to 482 nm, violet/blue) [outside] + 0.107797 photon (417 to 472 nm, indigo/blue) [outside] + 0.111377 photon (451 to 526 nm, blue/green) [inside] + 0.194659 photon (608 to 666 nm, orange/red) [outside] + 0.0307226 photon (659 to 684 nm, red) [outside] + 0.0313578 photon (662 to 691 nm, red) [outside]
  spectral decomposition of 215W cool white fluorescent light bulb, rxn34334; not balanced as written (CPDFORMERROR)
photon (380 to 750 nm, visible spectrum) [third compartment] <=> 0.12093 photon (406 to 454 nm, indigo/blue) [inside] + 0.191655 photon (378 to 482 nm, violet/blue) [inside] + 0.134004 photon (417 to 472 nm, indigo/blue) [inside] + 0.190838 photon (451 to 526 nm, blue/green) [outside] + 0.119049 photon (608 to 666 nm, orange/red) [inside] + 0.0401929 photon (659 to 684 nm, red) [inside] + 0.0452113 photon (662 to 691 nm, red) [inside]
  spectral decomposition of metal halide lamp, rxn34335; not balanced as written (CPDFORMERROR)
photon (380 to 750 nm, visible spectrum) [third compartment] <=> 0.0151965 photon (406 to 454 nm, indigo/blue) [inside] + 0.0328055 photon (378 to 482 nm, violet/blue) [inside] + 0.02772 photon (417 to 472 nm, indigo/blue) [inside] + 0.0581938 photon (451 to 526 nm, blue/green) [outside] + 0.242893 photon (608 to 666 nm, orange/red) [inside] + 0.0514568 photon (659 to 684 nm, red) [inside] + 0.0536969 photon (662 to 691 nm, red) [inside]
  spectral decomposition of high pressure sodium lamp, rxn34336; not balanced as written (CPDFORMERROR)
photon (380 to 750 nm, visible spectrum) [third compartment] <=> 4.11266e-05 photon (281 to 306 nm, UVB) [inside] + 0.0754123 photon (406 to 454 nm, indigo/blue) [outside] + 0.117406 photon (378 to 482 nm, violet/blue) [outside] + 0.0830332 photon (417 to 472 nm, indigo/blue) [outside] + 0.0941283 photon (451 to 526 nm, blue/green) [inside] + 0.20333 photon (608 to 666 nm, orange/red) [outside] + 0.0570026 photon (659 to 684 nm, red) [outside] + 0.0643077 photon (662 to 691 nm, red) [outside]
  spectral decomposition of growth room, rxn34337; not balanced as written (CPDFORMERROR)
photon (380 to 750 nm, visible spectrum) [third compartment] <=> 0.000222204 photon (281 to 306 nm, UVB) [inside] + 0.00711767 photon (406 to 454 nm, indigo/blue) [outside] + 0.0459156 photon (378 to 482 nm, violet/blue) [outside] + 0.0273521 photon (417 to 472 nm, indigo/blue) [outside] + 0.151853 photon (451 to 526 nm, blue/green) [inside] + 0.256809 photon (608 to 666 nm, orange/red) [outside] + 0.0703213 photon (659 to 684 nm, red) [outside] + 0.0753153 photon (662 to 691 nm, red) [outside]
  spectral decomposition of white LED, rxn34338; not balanced as written (CPDFORMERROR)
photon (380 to 750 nm, visible spectrum) [outside] <=> 0.870291 photon (608 to 666 nm, orange/red) [inside] + 0.274325 photon (659 to 684 nm, red) [inside] + 0.195494 photon (662 to 691 nm, red) [inside]
  spectral decomposition of red LED array (653nm), rxn34339; not balanced as written (CPDFORMERROR)
photon (380 to 750 nm, visible spectrum) [outside] <=> 0.265728 photon (608 to 666 nm, orange/red) [inside] + 0.660147 photon (659 to 684 nm, red) [inside] + 0.725321 photon (662 to 691 nm, red) [inside]
  spectral decomposition of red LED (674nm), rxn34340; not balanced as written (CPDFORMERROR)
photon (380 to 750 nm, visible spectrum) [outside] <=> 0.220794 photon (608 to 666 nm, orange/red) [inside] + 0.638343 photon (659 to 684 nm, red) [inside] + 0.733622 photon (662 to 691 nm, red) [inside]
  spectral decomposition of an optimized LED for growth, rxn34341; not balanced as written (CPDFORMERROR)
1-Aminocyclopropane-1-carboxylate [inside] <=> 1-Aminocyclopropane-1-carboxylate [outside]
  1-Aminocyclopropane-1-carboxylate transport, chloroplast, rxn34345; also called 1-Aminocyclopropane-1-carboxylate transport
(R)-2,3-Dihydroxy-3-methylbutanoate [inside] <=> (R)-2,3-Dihydroxy-3-methylbutanoate [outside]
  2,3-Dihydroxy-3-methylbutanoate transport, chloroplast, rxn34346; also called 2,3-Dihydroxy-3-methylbutanoate transport
2,3-Dihydroxy-3-methylvalerate [inside] <=> 2,3-Dihydroxy-3-methylvalerate [outside]
  2,3-Dihydroxy-3-methylpentanoate transport, chloroplast, rxn34347; also called 2,3-Dihydroxy-3-methylpentanoate transport; obsolete duplicate of rxn33687
2-Isopropylmalate [inside] <=> 2-Isopropylmalate [outside]
  3-Carboxy-3-hydroxy-4-methylpentanoate transport, chloroplast, rxn34348; BiGG 3C3HMPt, 3C3HMPtm, U131; also called 2-Isopropylmalate transport, diffusion; 3-Carboxy-3-hydroxy-4-methylpentanoate transport; Transport of 2-isopropylmalate; obsolete duplicate of rxn09801, rxn13198
GABA [inside] <=> GABA [outside]
  4-aminobutanoate transport via diffusion, chloroplast, rxn34349; dG'0 0.0 +/- 1.0 kcal/mol (Group contribution); BiGG 4ABUTtm, ABUTtex; Rhea 35035, 35036, 35037, 35038; also called 4-aminobutanoate transport via diffusion; 4-aminobutyrate transport via diffusion; obsolete duplicate of rxn08028, rxn09795, rxn11326
H+ [inside] + GABA [inside] <=> H+ [outside] + GABA [outside]
  Gamma-aminobutyric acid permease, chloroplast, rxn34350; dG'0 0.0 +/- 1.0 kcal/mol (Group contribution); MetaCyc TRANS-RXN-57; BiGG ABUTt2, ABUTt2pp, ABUTt2r, GABAt2, PUT4_4, UGA4_1; Rhea 28915, 28916, 28917, 28918; also called 4-aminobutanoate:proton symport; 4-aminobutyrate transport in via proton symport; Gamma-aminobutyric acid permease; Proline-specific permease; obsolete duplicate of rxn05564, rxn08027, rxn34477
5-Methylthioadenosine [inside] <=> 5-Methylthioadenosine [outside]
  5-Methylthioadenosine transport via diffusion, chloroplast, rxn34351; also called 5-Methylthioadenosine transport via diffusion; obsolete duplicate of rxn13799, rxn31810
CoA [outside] + Acetyl-CoA [inside] <=> CoA [inside] + Acetyl-CoA [outside]
  Acetyl-CoA:CoA antiporter, chloroplast, rxn34352; also called Acetyl-CoA:CoA antiporter
O-Acetyl-L-serine [outside] <=> O-Acetyl-L-serine [inside]
  efflux pump for O-acetylserine, chloroplast, rxn34353; MetaCyc RXN0-1923; BiGG ACSERtex, ACSERtpp; Rhea 29659, 29660, 29661, 29662; also called O-Acetyl-L-serine export via facilitated transport; O-Acetyl-L-serine transport via diffusion; O-acetyl-L-serine export; RXN0-1923.ce; obsolete duplicate of rxn08059, rxn08060, rxn28608, rxn33475, rxn34480
beta-Alanine [inside] <=> beta-Alanine [outside]
  beta-alanine transport, chloroplast, rxn34355; dG'0 0.0 +/- 0.8 kcal/mol (Group contribution); BiGG BALAtex; also called beta-alanine transport; beta-alanine transport via diffusion; obsolete duplicate of rxn08175, rxn34484
S-Adenosylmethioninamine [inside] <=> S-Adenosylmethioninamine [outside]
  S-Adenosylmethioninamine transport via diffusion, chloroplast, rxn34356; also called S-Adenosylmethioninamine transport via diffusion; obsolete duplicate of rxn32317, rxn34489
L-Aspartate [inside] + Na+ [inside] <=> L-Aspartate [outside] + Na+ [outside]
  Aspartate:Na+ symporter, chloroplast, rxn34357; also called Aspartate:Na+ symporter
L-Aspartate [inside] + H+ [inside] <=> L-Aspartate [outside] + H+ [outside]
  Amino acid transporter (asp-L), chloroplast, rxn34358; dG'0 0.0 +/- 1.0 kcal/mol (Group contribution); BiGG AGC1_2, AGP3_2, ASPt2, ASPt2m, ASPt2n, ASPt2pp; also called Amino acid transporter (asp-L); Aspartate-H+ symport; General amino acid permease AGP3; L-aspartate reversible transport via proton symport; obsolete duplicate of rxn05217, rxn09781, rxn09825, rxn13233, rxn34456, rxn39046
CMP [inside] <=> CMP [outside]
  CMP transport via diffusion, chloroplast, rxn34359; BiGG CMPtex, CMPtm, U121; also called CMP transport via diffusion; CMP transport, diffusion; Transport of CMP; obsolete duplicate of rxn08236, rxn09776, rxn29324, rxn32402
CTP [inside] <=> CTP [outside]
  CTP transport via diffusion, chloroplast, rxn34360; also called CTP transport via diffusion; obsolete duplicate of rxn29325, rxn32202
L-Cysteine [inside] <=> L-Cysteine [outside]
  cysteine transport, chloroplast, rxn34361; MetaCyc RXN0-1924; BiGG CYStex, CYStpp; Rhea 29655, 29656, 29657, 29658; also called EX_cys_L_e; L-cysteine export; L-cysteine export via facilitated transport; L-cysteine transport via diffusion; obsolete duplicate of rxn08284, rxn08286, rxn10998, rxn32728
DMAPP [outside] <=> DMAPP [inside]
  dimethylallyl-diphosphate transport, rxn34362
beta-D-Fructose 6-phosphate [outside] <=> beta-D-Fructose 6-phosphate [inside]
  beta-fructose 6-phosphate transport, chloroplast, rxn34364; also called beta-fructose 6-phosphate transport
hexadecenoate [outside] <=> hexadecenoate [inside]
  fatty acid transport (16:1(9Z)), rxn34365; BiGG FA161tp, HDCEAt, HDCEAtexi; also called Hexadecenoate transport via facilitated irreversible diffusion; fatty acid transport; hexadecenoate (n-C16:1) transport in via uniport; obsolete duplicate of rxn08705, rxn09675, rxn09846
ocdca [outside] <=> ocdca [inside]
  fatty acid transport (18:0), rxn34366; BiGG OCDCAt, OCDCAtexi, U211; Rhea 39807, 39808, 39809, 39810; also called Octadecanoate (n-C18:0) transport in via uniport; Octadecanoate transport via facilitated irreversible diffusion; Transport of fatty acids; obsolete duplicate of rxn09034, rxn09669
octadecenoate [outside] <=> octadecenoate [inside]
  fatty acid transport (18:1(11Z)), rxn34367; BiGG OCDCEAt, OCDCEAtexi; also called Octadecenoate (n-C18:1) transport in via uniport; Octadecenoate (n-C18:1) transport via facilitated irreversible diffusion; obsolete duplicate of rxn09035, rxn09668
octadecenoate (18:1(9Z)) [outside] <=> octadecenoate (18:1(9Z)) [inside]
  fatty acid transport (18:1(9Z)), rxn34368
Fe+2 [inside] <=> Fe+2 [outside]
  ferrous iron transport, chloroplast, rxn34369; MetaCyc TRANS-RXN-8; BiGG FE2t, FE2t1, FE2tex, FE2tpp, FE2utm, FEtm; Rhea 28486, 28487, 28488, 28489; also called EX_fe2_e; TRANS-RXN-8.cp; TRANS-RXNBWI-115534; ferrous iron transport; obsolete duplicate of rxn08475, rxn08476, rxn10963, rxn13286, rxn33142
H2O [inside] + ATP [inside] + Fe+3 [inside] => ADP [inside] + Phosphate [inside] + H+ [inside] + Fe+3 [outside]
  ferric iron transport (ABC-type), chloroplast, rxn34370; dG'0 -6.3 +/- 0.1 kcal/mol (eQuilibrator); also called ferric iron transport (ABC-type)
Farnesyldiphosphate [outside] <=> Farnesyldiphosphate [inside]
  farnesyl pyrophosphate transport, rxn34371; BiGG FRDPtm; also called farnesyl diphosphate transport; obsolete duplicate of rxn13290, rxn32316
Phosphate [outside] + beta-D-Glucose 6-phosphate [inside] <=> Phosphate [inside] + beta-D-Glucose 6-phosphate [outside]
  beta-glucose 6-phosphate:pi antiporter, chloroplast, rxn34373; also called TRANS-RXN-33.cp; beta-glucose 6-phosphate:pi antiporter; obsolete duplicate of rxn29095
H+ [inside] + Galactose [inside] <=> H+ [outside] + Galactose [outside]
  Galactose:H+ symporter, chloroplast, rxn34374; MetaCyc TRANS-RXN-21; BiGG GALt2, GALt2pp; Rhea 29019, 29020, 29021, 29022; also called D-galactose transport in via proton symport; D-galactosetransportinviaprotonsymport; Galactose:H+ symporter; galactose:proton symport; obsolete duplicate of rxn05566, rxn08584
L-Glutamine [inside] + H+ [inside] <=> L-Glutamine [outside] + H+ [outside]
  Vacuolar amino acid transporter (gln-L), chloroplast, rxn34375; BiGG AGP1_4, DIP5_6, GAP1_8, GLNt2, GLNt2n, GLNt2r; also called General amino acid permease AGP1; L-glutamine reversible transport via proton symport; L-glutamine transport out via proton symport; amino acid transporter (gln-L); obsolete duplicate of rxn09678, rxn09814, rxn13302, rxn34499
L-Glutamate [outside] + GABA [inside] <=> L-Glutamate [inside] + GABA [outside]
  Glutamate:gamma-aminobutyrate antiporter, chloroplast irreversible, rxn34376; MetaCyc TRANS-RXN-261; BiGG GLUABUTt7, GLUABUTt7pp; Rhea 28919, 28920, 28921, 28922; also called 4-aminobutyrate/glutamate antiport; Glutamate:gamma-aminobutyrate antiporter, irreversible; Glutamate:gamma-aminobutyrate antiporterirreversible; L-glutamate:4-aminobutanoate antiport; obsolete duplicate of rxn08628, rxn10136, rxn34500
L-Glutamate [outside] + Na+ [outside] <=> L-Glutamate [inside] + Na+ [inside]
  Glutamate:Na+ symporter, chloroplast, rxn34377; BiGG GLUt4, GLUt4i, GLUt4pp; Rhea 29031, 29032, 29033, 29034; also called Glutamate:Na+ symporter; Na+/glutamate symport; obsolete duplicate of rxn05298, rxn08632, rxn34501
L-Glutamate [outside] + H+ [outside] <=> L-Glutamate [inside] + H+ [inside]
  Amino acid transporter (glu-L), chloroplast, rxn34378; dG'0 0.0 +/- 1.1 kcal/mol (Group contribution); BiGG AGC1_1, GLUt2, GLUt2m, GLUt2n, GLUt2r, GLUt2rpp; also called Amino acid transporter (glu-L); L-glutamate reversible transport via proton symport; L-glutamate transport in via proton symport; L-glutamate transport in/out via proton symporter; obsolete duplicate of rxn05297, rxn08631, rxn09751, rxn09813, rxn13303
Glycerol-3-phosphate [outside] <=> Glycerol-3-phosphate [inside]
  glycerol 3-phosphate transport (chloroplast), rxn34379; dG'0 0.0 +/- 1.1 kcal/mol (Group contribution); BiGG GLYC3Ptex, GLYC3Ptm, U152; Rhea 34967, 34968, 34969, 34970; also called Glycerol-3-phosphate transport via diffusion; Transport of sn-glycerol 3-phosphate; glycerol 3-phosphate transport; glycerol-3-phosphatase transporter; obsolete duplicate of rxn08643, rxn09749, rxn11234
H+ [inside] + Glycerol [inside] <=> H+ [outside] + Glycerol [outside]
  Glycerol:H+ symporter, chloroplast, rxn34380; dG'0 0.0 +/- 1.3 kcal/mol (Group contribution); BiGG GLYCt2; also called Glycerol transport via proton symport; Glycerol:H+ symporter; glycerol transport via symport; obsolete duplicate of rxn12529
Glycine [inside] + Na+ [inside] <=> Glycine [outside] + Na+ [outside]
  Neutral amino acid transporter (gly), chloroplast, rxn34381; BiGG GLYt4, GLYt4pp, GLYt4r, GLYt7; Rhea 68228, 68229, 68230, 68231; also called Neutral amino acid transporter (gly); glycine reversible transport via sodium symport; glycine transport in via sodium symport; obsolete duplicate of rxn08661, rxn10537, rxn34502